Pathway: L-methionine biosynthesis via de novo pathway
Organism: Leuconostoc mesenteroides subsp. mesenteroides (strain ATCC 8293 / DSM 20343 / BCRC 11652 / CCM 1803 / JCM 6124 / NCDO 523 / NBRC 100496 / NCIMB 8023 / NCTC 12954 / NRRL B-1118 / 37Y)

Class: Amino-acid biosynthesis

Sub-pathway: O-acetyl-L-homoserine from L-homoserine
Step 1 of 1: Homoserine O-acetyltransferase, gene metAA (LEUM_1806), UniProt Q03V79, EC 2.3.1.31
  L-homoserine + acetyl-CoA = O-acetyl-L-homoserine + CoA [RHEA:13701] PMID:28581482
  Location: Cytoplasm
  Evidence for the pathway: by sequence model
